A KEGG ortholog group

Pathways:
* cAMP signaling pathway (map04024)
* Neuroactive ligand-receptor interaction (map04080)
* Hormone signaling (map04081)
* map04900 (map04900)

Functional classification:
* KEGG Orthology (KO) > Brite Hierarchies > Protein families: signaling and cellular processes > Cytokines and neuropeptides
* Cytokines and neuropeptides > Neuropeptides > GPCR binding

This ortholog is vasoactive intestinal peptide.
KEGG ortholog K05264
Symbol: VIP

Genes in model organisms:
* Homo sapiens (human): VIP
* Mus musculus (house mouse): Vip
* Rattus norvegicus (rat): Vip
* Danio rerio (zebrafish): vipb, vip

Cross-references:
* GO: 0005184 0051428

References:
* DeLamarter JF et al. Vasoactive intestinal peptide: expression of the prohormone in bacterial cells. Peptides 6 Suppl 1:95-102 (1985) PMID:2995945
